Tha-1 biosynthetic gene cluster from Desulforegula conservatrix Mb1Pa (MIBiG BGC0002897)

Organism: Desulforegula conservatrix Mb1Pa (NCBI taxon 1304885)
Biosynthetic class: ribosomal, RiPP (RiPP type Thioamidide; Belongs to the "thioamitide" class of RiPPs. Tha-1 corresponds to product formed by WP_027359228.1.; precursor peptide K245_RS23915, core ASATWVTVGVTSVGAAATCGW; precursor peptide K245_RS0110310, core ASGTWVAVGAGAAGAAAACGW)
Locus: NZ_AUEY01000023.1, positions 26440-33381. Evidence linking the locus to the compound: Heterologous expression [doi:10.1038/s41467-022-33890-w]
Annotation: completeness complete, quality medium, entry pending.

Compounds
- Tha-1: class Linear; moieties thioamide; structure evidence: MS/MS [doi:10.1038/s41467-022-33890-w]

Genes, in cluster order
- K245_RS0110285 (WP_084156207.1; 570 aa, - strand): putative rSAM protein. predicted role: biosynthetic; domains PF04055
- K245_RS0110290 (WP_027359225.1; 629 aa, - strand): putative glycosyltransferase. predicted role: biosynthetic, additional; domains Glycos_transf_1; EC 2.4.-.-
- K245_RS0110295 (WP_027359226.1; 454 aa, - strand): TfuA. predicted role: biosynthetic; domains TfuA
- K245_RS0110300 (WP_027359227.1; 421 aa, - strand): YcaO. predicted role: biosynthetic; domains YcaO
- K245_RS23915 (WP_051284026.1; 89 aa, - strand): precursor. predicted role: biosynthetic, additional; domains TIGR03798
- K245_RS0110310 (WP_027359228.1; 89 aa, - strand): precursor. predicted role: biosynthetic, additional; domains TIGR03798

References: doi:10.1038/s41467-022-33890-w